Effects of vitamin K antagonists and direct oral anticoagulants on coagulation
New Insights into the Pros and Cons of the Clinical Use of Vitamin K Antagonists (VKAs) Versus Direct Oral Anticoagulants (DOACs). Rick H. van Gorp, et al. Nutrients. 2015 Nov;7(11):9538-9557. PMC4663607, Figure 1

Effects of vitamin K antagonists and direct oral anticoagulants on coagulation. (A) The coagulation cascade can be activated by both the intrinsic and extrinsic pathway, which finally results in activation of thrombin and subsequently fibrin formation. Vitamin K antagonists (VKA) induce anticoagulation via inhibiting activation of the coagulation factors depicted in red (factors X, IX, VII, and II). Direct oral anticoagulants (DOACs) induce anticoagulation via blocking the activity of coagulation factors Xa (rivaroxaban and apixaban) and IIa (dabigatran) depicted in blue; (B) Vitamin K cycle is required to carboxylate, and thus activate, vitamin K dependent proteins. Vitamin K is converted to vitamin hydroquinone (KH2), which is oxidized by γ-glutamylcarboxylase (3) to convert glutamate (Glu) residues in γ-carboxyglutamate (Gla) residues. This reaction results in vitamin K epoxide (K > O), which is recycled to vitamin K through vitamin K epoxide reductase (1). VKA disrupts the vitamin K cycle by inhibiting vitamin K epoxide reductase (VKOR) leading to depletion of vitamin K and uncarboxylated vitamin K dependent proteins. In the liver, the inhibition of warfarin can be circumvented via NAD(P)H quinone reductase (2), which can convert vitamin K into KH2 even in the presence of VKA. In extra-hepatic tissues NAD(P)H quinone reductase activity is ca. 100 fold less, resulting in inactive vitamin K dependent proteins in the presence of VKA; (C) DOACs induce anticoagulation via inhibiting the activity of FXa and FIIa via binding to the activation site.

Automatic matches of the figure's words to Homo sapiens gene names (unchecked): TF, F2, GLA
